EC 2.7.8.B10: cardiolipin synthase A (BRENDA)
BRENDA pathways: cardiolipin biosynthesis
KEGG pathways: Glycerophospholipid metabolism
MetaCyc pathways: cardiolipin biosynthesis I

Davlieva, M.; Zhang, W.; Arias, C.A.; Shamoo, Y. Biochemical characterization of cardiolipin synthase mutations associated with daptomycin resistance in enterococci (2012), Antimicrob. Agents Chemother., 57, 289-296.
Organisms: Enterococcus faecalis, Enterococcus faecalis S613, Enterococcus faecium, Enterococcus faecium S447, Enterococcus faecium S613
Natural substrates and products: a phosphatidylglycerol + a phosphatidylglycerol -> a cardiolipin + glycerol [Enterococcus faecalis, Enterococcus faecium, Enterococcus faecium S613, Enterococcus faecium S447, Enterococcus faecalis S613]
Substrates and products: chicken egg phosphatidylglycerol + chicken egg phosphatidylglycerol -> a cardiolipin + glycerol [Enterococcus faecium, Enterococcus faecium S613, Enterococcus faecium S447]
Metals and ions: divalent metals Mg2+, Co2+, and Cd2+ have no measurable effect on enzyme activity at 4 mM, indicating that metal ions are not required for activity [Enterococcus faecium]
Inhibitors (-): n-dodecylphosphocholine (0.1% w/v) [Enterococcus faecium]
KM: Michaelis-Menten kinetics [Enterococcus faecalis, Enterococcus faecium]; 3.55 mM for chicken egg phosphatidylglycerol (pH 7.4, 37°C, wild-type enzyme) [Enterococcus faecium]; 3.55 mM for a phosphatidylglycerol (recombinant wild-type enzyme, residues 52-482, pH 7.4, 37°C) [Enterococcus faecium]; 3.6-6 mM for chicken egg phosphatidylglycerol (pH 7.4, 37°C, mutant enzyme H215R) [Enterococcus faecium]; 3.66 mM for a phosphatidylglycerol (recombinant mutant H215R enzyme, residues 52-482, pH 7.4, 37°C) [Enterococcus faecium]; 6.25 mM for chicken egg phosphatidylglycerol (pH 7.4, 37°C, mutant enzyme R218Q) [Enterococcus faecium]; 6.25 mM for a phosphatidylglycerol (recombinant mutant R218Q enzyme, residues 52-482, pH 7.4, 37°C) [Enterococcus faecium]
Specific activity: 160 µmol/min/mg (substrate: chicken egg phosphatidylglycerol, pH 7.4, 37°C, wild-type enzyme) [Enterococcus faecium]; 260 µmol/min/mg (substrate: chicken egg phosphatidylglycerol, pH 7.4, 37°C, mutant enzyme H215R) [Enterococcus faecium]; 260 µmol/min/mg (substrate: chicken egg phosphatidylglycerol, pH 7.4, 37°C, mutant enzyme R218Q) [Enterococcus faecium]
Function: daptomycin (DAP) is a cyclic lipopeptide antibiotic, that has demonstrated rapid in vitro bactericidal activity against clinically significant strains of Gram-positive bacteria. DAP inserts into the plasma membrane in a calcium-dependent manner and subsequently disrupts the functional integrity of the cell membrane, altering cell division. DAP forms membrane-associated oligomers on liposomes and bacterial cells, suggesting that it is phosphatidylglycerol-dependent oligomerization of DAP that contributes to its effectiveness in altering membrane homeostasis. Role of Cls and adaptive variants Cls447aR218Q and Cls447aH215R in altering cardiolipin synthesis [Enterococcus faecium]; physiological function (the synthesis of cardiolipin from phosphatidylglycerol through the enzyme has the potential to alter membrane properties directly thorough the synthesis of cardiolipin or, more indirectly, by altering the amount of phosphatidylglycerol in the membrane) [Enterococcus faecalis, Enterococcus faecium]
Localisation: membrane (strongly associated with) [Enterococcus faecium]; membrane (enzyme Cls447a is tightly associated with the membrane and colocalizes with its substrate phosphatidylglycerol and product cardiolipin) [Enterococcus faecium]; membrane (enzyme Cls613a is tightly associated with the membrane and colocalizes with its substrate phosphatidylglycerol and product cardiolipin) [Enterococcus faecalis]
Variants: H215R (mutation results in an 1.6fold increase in Vmax, mutation is associated with adaption to daptomycin) [Enterococcus faecium]; H215R (the mutation is associated with adaptation to daptomycin and increases the enzyme activity compared to the wild-type enzyme, Cls447aH215R shows an increase in Vmax from 0.00016 (wild-type) to 0.00026 mM cardiolipin/min/mM protein) [Enterococcus faecium]; the adaptive mutations Cls447aH215R and Cls447aR218Q are proximal to the phospholipase domain 1 (PLD1) active site and near the putative nucleophile H217. As mutations to Cls are part of a larger genomic adaptation process, increased Cls activity is likely to be highly epistatic with other changes to facilitate DAP resistance. ClsR218Q mutation does not affect DAP susceptibility, supporting the idea that changes to Cls function in a broader context with other adaptive changes, such as alterations in the LiaFRS signaling pathway [Enterococcus faecium]; R218Q (mutation results in an 1.6fold increase in Vmax, mutation is associated with adaption to daptomycin) [Enterococcus faecium]; R218Q (the mutation is associated with adaptation to daptomycin and increases the enzyme activity compared to the wild-type enzyme, Cls447aR218Q shows an increase in Vmax from 0.00016 (wild-type) to 0.00026 mM cardiolipin/min/mM protein) [Enterococcus faecium]
Subunits: x * 51500, recombinant His-tagged wild-type and mutant enzyme residues 52-482, SDS-PAGE [Enterococcus faecium]; secondary-structure estimation of the enzyme by circular dichroism, and structural modeling of Cls447a active site overview [Enterococcus faecium]; secondary-structure estimation of the enzyme by circular dichroism, overview [Enterococcus faecalis]
Molecular weight: 51500 Da [Enterococcus faecium]
pH optimum: 7.4 (assay at) [Enterococcus faecalis, Enterococcus faecium]; 7.5 (broad optimum) [Enterococcus faecium]
Temperature optimum: 37 °C [Enterococcus faecium]; 37 °C (assay at) [Enterococcus faecalis, Enterococcus faecium]
Thermal stability: 45 °C (stable for up to 1 h) [Enterococcus faecium]; 55 °C (activity is lost within 10 min) [Enterococcus faecium]
Cloning: expression in Escherichia coli [Enterococcus faecium]; recombinant expression of His-tagged residues 52 to 482 of enzyme Cls447a in Escherichia coli strain Rosetta [Enterococcus faecium]; recombinant expression of His-tagged residues 53 to 483 of enzyme Cls613a in Escherichia coli strain Rosetta [Enterococcus faecalis]
Purification: enzyme Cls447a is tightly associated with the membrane and copurifies with its substrate phosphatidylglycerol and product cardiolipin, recombinant His-tagged enzyme Cls447a_52-482 from Escherichia coli strain Rosetta by nickel affinity chromatography,dialysis, and anion exchange chromatography, followed by gel filtration [Enterococcus faecium]; enzyme Cls613a is tightly associated with the membrane and copurifies with its substrate phosphatidylglycerol and product cardiolipin, recombinant His-tagged enzyme Cls613a_53-483 from Escherichia coli strain Rosetta by nickel affinity chromatography,dialysis, and anion exchange chromatography, followed by gel filtration. Purification of sufficient amounts of Cls613a for determination of catalytic activity is not successful [Enterococcus faecalis]
Names used: cardiolipin synthase [Enterococcus faecalis, Enterococcus faecium]; Cls447a [Enterococcus faecium]

Ragolia, L.; Tropp, B.E.; Biochim. Biophys. Acta 1214, 323-332 (1994) The effects of phosphoglycerides on Escherichia coli cardiolipin synthase
Organisms: Escherichia coli
Substrates and products: a phosphatidylglycerol + a phosphatidylglycerol -> a cardiolipin + glycerol
Inhibitors (-): cardiolipin (phosphatidylethanolamine partially offsets inhibition by cardiolipin); not inhibited by phosphatidylinositol and bis-phosphatidate; phosphatidate (MgCl2 partially offsets inhibition by phosphatidate)
Subunits: x * 46000, SDS-PAGE
Molecular weight: 46000 Da (x * 46000, SDS-PAGE)

Guo, D.; Tropp, B.E. A second Escherichia coli protein with CL synthase activity (2000), Biochim. Biophys. Acta, 1483, 263-274.
Organisms: Escherichia coli
Protein: clsA (P0A6H8), clsB (P0AA84)
Substrates and products: a phosphatidylglycerol + a phosphatidylglycerol -> a cardiolipin + glycerol (the f413 protein catalyzes cardiolipin formation in vitro but not in vivo)
Localisation: membrane (bound to)
Variants: cls has about 100 residues at the N-terminus that are missing from the polypeptide specified by the homologous gene f413 (cardiolipin synthase B). The f413 protein catalyzes cardiolipin formation in vitro but not in vivo. Amino acid residues specified by the first 60 codons in cls are not essential for catalytic activity
Thermal stability: 55 °C (15 min, stable); 55 °C (loses almost all of its activity after 5 min)
Names used: cardiolipin synthase B; f413; ybhO

Quigley, B.R.; Tropp, B.E. E. coli cardiolipin synthase: function of N-terminal conserved residues (2009), Biochim. Biophys. Acta, 1788, 2107-2113.
Organisms: Escherichia coli
Protein: clsA (P0A6H8)
Variants: delT2-E60 a deletion mutant that is missing residues 2–60 produces a fully active protein; G59A mutation has little if any effect on cardiolipin synthase processing or activity; L7S/V8S an EYMPE epitope tag is introduced into the interior of Cardiolipin synthase. The tagged polypeptide retains the biological properties of wild type enzyme, including full enzymatic activity. Site-directed mutagenesis is used to alter conserved residues in the N-terminal region. An tagged cardiolipin synthase in which Leu7 and Val8 are both replaced by Ser residues retains in vitro activity but loses most of its in vivo activity. The mutant protein has a higher apparent molecular mass than its parent protein. That conserved residues L7 and V8 play a role in polypeptide processing, topology, or both
Subunits: x * 48000, deletion mutant that is missing residues 2–60, SDS-PAGE
Molecular weight: 48000 x * 48000, deletion mutant that is missing residues 2–60, SDS-PAGE

Burritt, M.F.; Henderson, T.O. Properties of a membrane-bound cardiolipin synthetase from Lactobacillus plantarum (1975), J. Bacteriol., 123, 972-977.
Organisms: Lactiplantibacillus plantarum, Lactiplantibacillus plantarum ATCC 8014
Substrates and products: a phosphatidylglycerol + a phosphatidylglycerol -> a cardiolipin + glycerol [Lactiplantibacillus plantarum, Lactiplantibacillus plantarum ATCC 8014]
Metals and ions: no stimulation by Mg2+ [Lactiplantibacillus plantarum]
Inhibitors (-): 2-mercaptoethanol (2 mM, 25% inhibition) [Lactiplantibacillus plantarum]; 4-hydroxymercuribenzoate (0.1 mM, about 65% loss of activity) [Lactiplantibacillus plantarum]; cardiolipin (30 nM, about 90% loss of activity) [Lactiplantibacillus plantarum]; Triton X-100 (0.5%, about 95% inhibition) [Lactiplantibacillus plantarum]
Localisation: membrane (associated to membrane) [Lactiplantibacillus plantarum]
pH optimum: 5.1 (in phosphate buffer) [Lactiplantibacillus plantarum]; 6 (assay at) [Lactiplantibacillus plantarum]
pH range: 4-6.2 (pH 4.0: about 45% of maximal activity, pH 6.2: about 35% of maximal activity, in phosphate buffer) [Lactiplantibacillus plantarum]

Hiraoka, S.; Nukui, K.; Uetake, N.; Ohta, A.; Shibuya, I. Amplification and substantial purification of cardiolipin synthase of Escherichia coli (1991), J. Biochem., 110, 443-449.
Organisms: Escherichia coli
Protein: clsA (P0A6H8)
Substrates and products: a phosphatidylglycerol + a phosphatidyl-glycerol -> a cardiolipin + glycerol
Metals and ions: Mg2+ concentrations of up to 80 mM has no effect on activity; potassium phosphate (maximal stimulation at 400 mM)
Activators (+): Triton (maximal activation at 0.015%)
Inhibitors (-): EDTA (80 mM, 30% inhibition)
Specific activity: 4.8 µmol/min/mg (pH 7.0, 37°C)
Localisation: membrane
Subunits: x * 45000, SDS-PAGE
Molecular weight: 45000 Da (x * 45000, SDS-PAGE)
pH optimum: 7 (assay at)
Temperature optimum: 37 °C (assay at)

Tan, B.K.; Bogdanov, M.; Zhao, J.; Dowhan, W.; Raetz, C.R.; Guan, Z. Discovery of a cardiolipin synthase utilizing phosphatidylethanolamine and phosphatidylglycerol as substrates (2012), Proc. Natl. Acad. Sci. USA, 109, 16504-16509.
Organisms: Escherichia coli
Protein: clsA (P0A6H8), clsB (P0AA84) (clsA (P0A6H8): cardiolipin synthase A; clsB (P0AA84): cardiolipin synthase B)
Function: malfunction (Escherichia coli has three cardiolipin synthases. Cardiolipin synthase A encoded by clsA, cardiolipin synthase B encoded by clsB and cardiolipin synthase C, encoded by clsC. Triple deletions of clsA, clsB, and clsC results in the complete depletion of cardiolipin synthase activity in Escherichia coli cells. The double mutant DELTAclsAB mutant still makes cardiolipin in the stationary phase)
Names used: cardiolipin synthase A; cardiolipin synthase B; clsA; clsB; ybhO

Hirschberg, C.B.; Kennedy, E.P. Mechanism of the enzymatic synthesis of cardiolipin in Escherichia coli (1972), Proc. Natl. Acad. Sci. USA, 69, 648-651.
Organisms: Escherichia coli
Substrates and products: a phosphatidylglycerol + a phosphatidylglycerol -> a cardiolipin + glycerol
Activators (+): CDP-dipalmitin (stimulates the reaction but does not participate as phosphatidyl donor)
pH optimum: 7 (assay at)
Temperature optimum: 37 °C (assay at)

Ohniwa, R.; Kitabayashi, K.; Morikawa, K. Alternative cardiolipin synthase Cls1 compensates for stalled Cls2 function in Staphylococcus aureus under conditions of acute acid stress (2013), FEMS Microbiol. Lett., 338, 141-146.
Organisms: Staphylococcus aureus, Staphylococcus aureus N315
Protein: A0A0H3JKV8, cls (P63801) [Staphylococcus aureus, Staphylococcus aureus N315]
Natural substrates and products: a phosphatidylglycerol + a phosphatidylglycerol -> a cardiolipin + glycerol [Staphylococcus aureus, Staphylococcus aureus N315]
Activators (+): enzyme Cls1 can induce CL production in response to broad high osmolality stressors, such as 4 M NaCl, 4 M KCl or 20% raffinose in the cls2 mutant (Ncls2), although not in the wild-type [Staphylococcus aureus]
Function: evolution (phylogenetic analysis reveals that gene cls1 is generated through the duplication of gene cls2 after the divergence of the genus Staphylococcus) [Staphylococcus aureus]; malfunction (a cls1 mutant is equal to the wild-type in terms of CL accumulation and stress tolerance. But below pH 2.6, the cls1 mutant (i.e. carrying Cls2 alone) cannot produce cardiolipin) [Staphylococcus aureus]; malfunction (a cls2 mutant (carrying Cls1 alone) effectively accumulates cardiolipin at pH 2.6 and below) [Staphylococcus aureus]; physiological function (alternative cardiolipin synthase Cls1 compensates for stalled Cls2 function in Staphylococcus aureus under conditions of acute acid stress. Gene cls2 encodes a housekeeping-type CL synthase) [Staphylococcus aureus]; physiological function (alternative cardiolipin synthase Cls1 compensates for stalled Cls2 function in Staphylococcus aureus under conditions of acute acid stress. The physiological role of cls1 is to synthesize cardiolipin under conditions of acute low-pH stress) [Staphylococcus aureus]
Cloning: gene cls1, phylogenetic analysis [Staphylococcus aureus]; gene cls2, cls2 encodes a housekeeping-type CL synthase, phylogenetic analysis [Staphylococcus aureus]
Names used: cardiolipin synthase [Staphylococcus aureus]; CL synthase [Staphylococcus aureus]; CLS1 [Staphylococcus aureus]; cls2 [Staphylococcus aureus]; SA1155 [Staphylococcus aureus]; SA1891 [Staphylococcus aureus]

Buskirk, S.W.; Lafontaine, E.R. Moraxella catarrhalis expresses a cardiolipin synthase that impacts adherence to human epithelial cells (2014), J. Bacteriol., 196, 107-120.
Organisms: Moraxella catarrhalis
Protein: mclS (R4V164) (isolates O35E, O12E, and McGHS1)
Natural substrates and products: a phosphatidylglycerol + a phosphatidylglycerol -> a cardiolipin + glycerol
Function: evolution (the enzyme is a member of the PLD superfamily of proteins, the enzyme is conserved among Moraxella catarrhalis isolates); malfunction (cardiolipin-deficient Moraxella catarrhalis exhibits wild-type growth in complete medium and under osmotic stress); physiological function (enzyme MclS is responsible for the synthesis of cardiolipin, which is a major component of the Moraxella catarrhalis cell envelope, constituting 5-30% of the total membrane phospholipid. The mclS gene product is not required for optimal growth of Moraxella catarrhalis in vitro. Expression of the mclS gene product impacts the adherence of Moraxella catarrhalis to human epithelial cells. The contribution of mclS to adherence is indirect, possibly by modulating the proper surface display of Moraxella catarrhalis adhesins on the bacterial surface through its CLS activity)
Localisation: membrane
Variants: K438R (a lipolytically inactive form of mclS, O35E.mclS.K438R); construction of mclS knockout strains from wild-type Moraxella catarrhalis isolates O35E, O12E, and McGHS1 yielding isogenic mutant strains O35E.mclS, O12E.mclS, and McGHS1.mclS. Wild-type and mutant strains show no differences in growth behaviour
Cloning: gene mclS, DNA and amino acid sequence determination and analysis of the gene sequences from isolates O12E and McGHS1. The mutant strains lack cardiolipin production
Names used: cardiolipin synthase; mclS

Liu, J.; Ryabichko, S.; Bogdanov, M.; Fackelmayer, O.J.; Dowhan, W.; Krulwich, T.A. Cardiolipin is dispensable for oxidative phosphorylation and non-fermentative growth of alkaliphilic Bacillus pseudofirmus OF4 (2014), J. Biol. Chem., 289, 2960-2971.
Organisms: Alkalihalophilus pseudofirmus, Alkalihalophilus pseudofirmus OF4
Protein: cls (O66043) (and methionine auxotroph derivative strain 811M) [Alkalihalophilus pseudofirmus, Alkalihalophilus pseudofirmus OF4]
Function: malfunction (no detectablecardiolipin is found in DELTAclsA mutants, whereas the cardiolipin precursor phosphatidylglycerol is elevated. The DELTAclsB mutant exhibits no significant reduction in cardiolipin, but at pH 7.5, clsB expression is upregulated and appears growth. In the absence of detectable cardiolipin, the alkaliphile shows no significant deficits in non-fermentative growth, respiration-dependent ATP synthesis, or salt tolerance. In long term survival experiments, significant growth defects are found in DELTAclsA strains and the DELTAclsC strain at pH10.5. Both the single DELTAclsA and triple deletion mutants have a significant reduction in NADH dehydrogenase activity) [Alkalihalophilus pseudofirmus]; metabolism (the clsA gene plays a major role in cardiolipin biosynthesis) [Alkalihalophilus pseudofirmus]; physiological function (cardiolipin is not essential for oxidative phosphorylation and the non-fermentative growth it supports in alkaliphilic Bacillus pseudofirmus strain OF4, during growth at either pH 7.5 or pH 10.5. Cardiolipin does not seem be a crucial participant in the proton movements on or near the membrane surface from proton-pumping respiratory chain complexes to the F1F0-ATP synthase complex) [Alkalihalophilus pseudofirmus]
Localisation: membrane [Alkalihalophilus pseudofirmus]
Variants: construction of three single, DELTAclsA, DELTAclsB, and DELTAclsC, one double, DELTAclsA/B, and one triple, DELTAclsA/B/C, mutants [Alkalihalophilus pseudofirmus]
Cloning: three putative Cl synthase encoding genes: clsA, clsB, and clsC [Alkalihalophilus pseudofirmus]
Names used: CL synthase [Alkalihalophilus pseudofirmus]; CLS [Alkalihalophilus pseudofirmus]; clsA [Alkalihalophilus pseudofirmus]; clsB [Alkalihalophilus pseudofirmus]; clsC [Alkalihalophilus pseudofirmus]

Noguchi, F.; Tanifuji, G.; Brown, M.; Fujikura, K.; Takishita, K. Complex evolution of two types of cardiolipin synthase in the eukaryotic lineage stramenopiles (2016), Mol. Phylogenet. Evol., 101, 133-141.
Organisms: Cafeteria sp., Cantina marsupialis, no activity in Cafeteria roenbergensis, no activity in Developayella elegans, Wobblia lunata, Wobblia lunata NIES1015
Protein: Caron, lab isolate [Cafeteria sp.]; a free-living anaerobic stramenopile [Cantina marsupialis]; strain NIES1012 [no activity in Cafeteria roenbergensis]; strain NIES1388 [no activity in Developayella elegans]
Natural substrates and products: a phosphatidylglycerol + a phosphatidylglycerol -> a cardiolipin + glycerol [Wobblia lunata, Cafeteria sp., Cantina marsupialis, Wobblia lunata NIES1015]
Function: evolution (CL synthase (CLS) with two phospholipase D domains, i.e. CLS_pld, and CLS with one CDP-alcohol phosphatidyltransferase domain, i.e. CLS_cap, function in bacteria and eukaryotes (mitochondria), respectively. Phylogenetic analysis, overview. Exceptions to the above-mentioned hypothesis regarding CLS phylogenetic distribution, in which CLS_pld and CLS_cap are exclusively found in bacteria and eukaryotes, respectively, are found in actinobacteria and proteobacteria, that contain CLS_cap-like proteins. The eukaryotic supergroups Amoebozoa, Excavata, and Alveolata, a subgroup of the supergroup SAR, have only CLS_pld (without phylogenetic affiliation to any particular bacterial homologues), while the supergroups Opisthokonta (including animals and fungi) and Archaeplastida (including land plants) along with another SAR subgroup stramenopiles possess only CLS_cap (closely related to alpha-proteobacterial homologues). Cafeteria sp. Caron contains both, a CLS_cap enzyme homologue, and a CLS_pld homologue) [Cafeteria sp.]; evolution (CL synthase (CLS) with two phospholipase D domains, i.e. CLS_pld, and CLS with one CDP-alcohol phosphatidyltransferase domain, i.e. CLS_cap, function in bacteria and eukaryotes (mitochondria), respectively. Phylogenetic analysis, overview. Exceptions to the above-mentioned hypothesis regarding CLS phylogenetic distribution, in which CLS_pld and CLS_cap are exclusively found in bacteria and eukaryotes, respectively, are found in actinobacteria and proteobacteria, that contain CLS_cap-like proteins. The eukaryotic supergroups Amoebozoa, Excavata, and Alveolata, a subgroup of the supergroup SAR, have only CLS_pld (without phylogenetic affiliation to any particular bacterial homologues), while the supergroups Opisthokonta (including animals and fungi) and Archaeplastida (including land plants) along with another SAR subgroup stramenopiles possess only CLS_cap (closely related to alpha-proteobacterial homologues). Cantina marsupialis contains only a CLS_pld enzyme homologue, no CLS_cap, EC 2.7.8.41, homologue) [Cantina marsupialis]; evolution (CL synthase (CLS) with two phospholipase D domains, i.e. CLS_pld, and CLS with one CDP-alcohol phosphatidyltransferase domain, i.e. CLS_cap, function in bacteria and eukaryotes (mitochondria), respectively. Phylogenetic analysis, overview. Exceptions to the above-mentioned hypothesis regarding CLS phylogenetic distribution, in which CLS_pld and CLS_cap are exclusively found in bacteria and eukaryotes, respectively, are found in actinobacteria and proteobacteria, that contain CLS_cap-like proteins. The eukaryotic supergroups Amoebozoa, Excavata, and Alveolata, a subgroup of the supergroup SAR, have only CLS_pld (without phylogenetic affiliation to any particular bacterial homologues), while the supergroups Opisthokonta (including animals and fungi) and Archaeplastida (including land plants) along with another SAR subgroup stramenopiles possess only CLS_cap (closely related to alpha-proteobacterial homologues). Wobblia lunata contains both, a CLS_cap enzyme homologue, and a CLS_pld homologue) [Wobblia lunata]; metabolism (cardiolipin is known to be biosynthesized by either of two phylogenetically distinct enzymes: CL synthase (CLS) with two phospholipase D domains, i.e. CLS_pld, which synthesizes cardiolipin from two molecules of phosphatidylglycerols or CLS with one CDP-alcohol phosphatidyltransferase domain, i.e. CLS_cap, which produces this lipid using a phosphatidylglycerol and a cytidine diphosphate diacylglycerol as substrates) [Wobblia lunata, Cafeteria sp., Cantina marsupialis]
Localisation: in mitochondrion-related organelles (degenerated mitochondria) [Cantina marsupialis]
Cloning: CLS_pld, DNA and amino acid sequence determination and analysis, phylogenetic analysis, overview [Wobblia lunata]; CLS_pld, phylogenetic analysis, overview [Cafeteria sp., Cantina marsupialis]
Names used: cardiolipin synthase [Wobblia lunata, Cafeteria sp., Cantina marsupialis]; CL synthase [Wobblia lunata, Cafeteria sp., Cantina marsupialis]; CLS_pld [Wobblia lunata, Cafeteria sp., Cantina marsupialis]

Kusaka, J.; Shuto, S.; Imai, Y.; Ishikawa, K.; Saito, T.; Natori, K.; Matsuoka, S.; Hara, H.; Matsumoto, K. Septal localization by membrane targeting sequences and a conserved sequence essential for activity at the COOH-terminus of Bacillus subtilis cardiolipin synthase (2016), Res. Microbiol., 167, 202-214.
Organisms: Bacillus subtilis, Bacillus subtilis 168
Natural substrates and products: a phosphatidylglycerol + a phosphatidylglycerol -> a cardiolipin + glycerol [Bacillus subtilis, Bacillus subtilis 168]; the enzyme homologue ClsA uses only phosphatidylglycerol as substrate in the synthesis of cardiolipin [Bacillus subtilis, Bacillus subtilis 168]
Function: evolution (the enzyme belongs to the PLD superfamily of enzymes) [Bacillus subtilis]; the fact that the homologues YwiE and YwjE show almost no detectable cardiolipin synthesis activity in Bacillus subtilis cells under laboratory conditions, although both localize septally, suggests a much stricter consensus motif S-P-(I/L)-L for bacterial CL synthase, that is, the two residues in the middle of the four conserved residues may have to be taken into account for activity [Bacillus subtilis]
Localisation: membrane (septal membranes. Recombinant GFP fusion proteins of enzyme ClsA with N-terminal and internal deletions retain septal localization. Enzyme mutants with deletions starting from the C-terminus (Leu482) cease to localize to the septum once the deletion passes the Ile residue at 448, indicating that the sequence responsible for septal localization is confined within a short distance from the C-terminus. Enzyme ClsA contains a specific region responsible for the septal membrane localization) [Bacillus subtilis]; two sequences, Ile436-Leu450 and Leu466-Leu478, individually form an amphipathic alpha-helix. The configuration is a membrane targeting sequence (MTS), MTS2 and MTS1, respectively. Either one has the ability to affect septal localization, and each of these sequences by itself localizes to the septum [Bacillus subtilis]
Variants: cardiolipin synthesis is abolished after deleting the last residue, Leu482, in the C-terminal four amino acid residue sequence, Ser-Pro-Ile-Leu, which is highly conserved among bacterial CL synthases. A series of N-terminal, internal, and C-terminal deletion derivatives of ClsA fused to GFP are constructed using plasmid vectors pSG1729 and pSG1154. Construction of a series of GFP-tagged membrane targeting sequence derivatives, GFP-MTS(s), and fusion proteins formed by the C- and N-termini. Integration of the constructed clsA alleles into the amyE locus of wild-type strain 168 and CL-deficient BSF219 strain. Analysis of expression and subcellular localization of the mutant proteins, immunohistochemic detection, overview. The cardiolipin-deficient mutant cells of Bacillus subtilis strain BFS219 is harboring an allele of a defective derivative of clsA. A fusion of GFP to the extreme COOH-terminus does not affect septal localization, i.e. the role in septal localization played by the amphipathic alpha-helices is not affected by GFP-fusion [Bacillus subtilis]
Subunits: the predicted domain structure of Bacillus subtilis major CL synthase, ClsA (482 residues), shows two HKD motif segments (H222-N239, H400-N417). Probable catalytic sites, which are conserved in the PLD superfamily of enzymes, are: in the middle of ClsA and at the N-terminus, a pair of transmembrane alpha-helices (I3-F24 and W34-H56) [Bacillus subtilis]
Cloning: gene clsA, recombinant expression of wild-type and deletion mutant enzymes in Escherichia coli strain JM109 [Bacillus subtilis]
Names used: cardiolipin synthase [Bacillus subtilis]; CL synthase [Bacillus subtilis]; clsA [Bacillus subtilis]

Jeucken, A.; Helms, J.; Brouwers, J. Cardiolipin synthases of Escherichia coli have phospholipid class specific phospholipase D activity dependent on endogenous and foreign phospholipids (2018), Biochim. Biophys. Acta, 1863, 1345-1353 .
Organisms: Escherichia coli
Protein: clsA (P0A6H8), clsB (P0AA84) (clsA (P0A6H8): isoform ClsA; clsB (P0AA84): isoform ClsB)
Function: physiological function (a minor decrease of cardiolipin content is observed in the ClsA overexpression strain. Phosphatidylethanolamine and phosphatidylglycerol levels remain unaltered upon overexpression of ClsA. ClsA deletion leads to abolishment of phosphytidylcholine-dependent phosphatidylalcohol formation); physiological function (a modest increase of cardiolipin content is observed in the ClsB overexpression strain. Overexpression of ClsB also leads to an increase of phosphatidylethanolamine from 67% to 79% and a decrease of phosphatidylglycerol content from 31% to 14% of phospholipids. Overexpression of ClsB leads to formation of phosphatidylalcohols whereas levels of phosphatidylalcohols are unaltered in the clsB knockout mutant)
Names used: clsA; clsB

Li, C.; Tan, B.K.; Zhao, J.; Guan, Z. In vivo and in vitro synthesis of phosphatidylglycerol by an Escherichia coli cardiolipin synthase (2016), J. Biol. Chem., 291, 25144-25153 .
Organisms: Escherichia coli
Protein: clsB (P0AA84) (i.e. ClsB)
Substrates and products: a phosphatidylglycerol + a phosphatidylglycerol -> cardiolipin + glycerol
Function: physiological function (ClsB additionally catalyzes an alternative mechanism for phosphatidylglycerol synthesis that is PgsA-independent. The reaction in vivo and in vitro converts phosphatidylethanolamine and glycerol into phosphatidylglycerol. When the growth medium is supplemented with glycerol, the expression ClsB significantly increases phosphatidylglycerol and cardiolipin levels, with the growth deficiency of PgsA null strain also being complemented under such conditions)
Variants: H113A (mutation in HKD motif, catalyticlly inactive); H291A (mutation in HKD motif, catalyticlly inactive)
Names used: clsB

Rossi, R.; Yum, L.; Agaisse, H.; Payne, S. Cardiolipin synthesis and outer membrane localization are required for Shigella flexneri virulence (2017), mBio, 8, e01199 .
Organisms: Shigella flexneri
Protein: clsA (Q83RM8)
Function: physiological function (a ClsA mutant has no cardiolipin detected within its membrane, grows normally in vitro, and invades cultured epithelial cells, but it fails to form plaques in epithelial cell monolayers. The ClsA mutant is initially motile within the host cell cytoplasm but forms filaments and loses motility during replication and fails to spread efficiently to neighboring cells)
Names used: clsA

Romantsov, T.; Gonzalez, K.; Sahtout, N.; Culham, D.E.; Coumoundouros, C.; Garner, J.; Kerr, C.H.; Chang, L.; Turner, R.J.; Wood, J.M. Cardiolipin synthase A colocalizes with cardiolipin and osmosensing transporter ProP at the poles of Escherichia coli cells (2018), Mol. Microbiol., 107, 623-638 .
Organisms: Escherichia coli
Function: physiological function (ClsA and proteins YdhP, YjbJ interact with transporter ProP. All three proteins are concentrated at the cell poles, but only ClsA localization was cardiolipin-dependent. ClsA is N-terminally processed and membrane-anchored, with dual, cytoplasmic, catalytic domains)
Localisation: cell pole; membrane (ClsA is membrane-anchored, with dual, cytoplasmic, catalytic domains)
Post-translational modification: proteolytic modification (ClsA is N-terminally processed)
Variants: H224A/H404A (mutations inactivate ClsA and compromise transporter ProP localization)
Subunits: x * 54822, calculated from sequence, x * 46000, SDS-PAGE
Crystal structure: molecular modeling of structure